Organism: Homo sapiens

Regulation collected from pathway and interaction resources:
CEACAM5 (Cell adhesion molecule CEACAM5) acts on [this gene product] [CellPhoneDB, CellTalkDB, ICELLNET, LRdb, connectomeDB2020; PMID 24104458]
LEF1 (Lymphoid enhancer-binding factor 1) represses transcription of [this gene product] [ExTRI, NTNU.Curated, RegNetwork, TRED, TRRUST, DoRothEA confidence A; PMID 15100293, 20363964]
HDAC1 (Histone deacetylase 1) represses transcription of [this gene product] [TRRUST; PMID 22419072]
HDAC2 (Histone deacetylase 2) represses transcription of [this gene product] [TRRUST; PMID 22419072]
PPARG (Peroxisome proliferator-activated receptor gamma) induces transcription of [this gene product] [ExTRI, GEREDB, NTNU.Curated; PMID 16982809]
SP1 (Transcription factor Sp1) induces transcription of [this gene product] [TRRUST, DoRothEA confidence D; PMID 22419072]
TCF7 (Transcription factor 7) induces transcription of [this gene product] [ExTRI, NTNU.Curated; PMID 15100293]
Binding partners, no direction known: B2M [DIP, HINT, HPRD, SPIKE; PMID 17581592, 10221650, 11257307, 16007090, 19592275, 21804559, 22395072, 22995911, 23109910, 24076636, 25452463, 26875526, 38040419, 16189514]; CALR [HPRD, SPIKE; PMID 12239218, 16189514]; CANX [HPRD, SPIKE; PMID 12239218, 16189514]

Intercellular roles and location: adhesion, cell adhesion, cell surface, cell surface ligand, ecm, extracellular, intracellular, ligand, plasma membrane, plasma membrane transmembrane, transmembrane, transmembrane predicted

Target: CD1D
Identifier: P15813
Protein name: Antigen-presenting glycoprotein CD1d